Pathway: FAD biosynthesis
Organism: Methanococcus maripaludis (strain C6 / ATCC BAA-1332)

Class: Cofactor biosynthesis

Sub-pathway: FAD from FMN
Step 1 of 1: FAD synthase, gene ribL (MmarC6_1712), UniProt A9AB01, EC 2.7.7.2
  FMN + ATP + H(+) = FAD + diphosphate [RHEA:17237]
  Cofactors: a divalent metal cation
  Evidence for the pathway: by sequence model
